Protein: Ryr1 (ryanodine receptor 1, skeletal muscle)
Species: Mus musculus
Database: PhosphoSitePlus regulatory sites
Protein type: Channel, calcium; Membrane protein, integral; Membrane protein, multi-pass; Transporter; Transporter, ion channel
UniProt: E9PZQ0

Modified sites with a known effect (1):
- T4338 phosphorylation: ALLWALVtRAGGAGA | function: protein degradation; ubiquitination | PMID 35469018
